The Homeobox; Penetratin (Penetratin) Family (TC 8.A.39)
========================================================

Transporter Classification Database family. Class 8: Accessory Factors Involved in Transport; subclass 8.A: Auxiliary transport proteins. 3 transport systems.

8.A.39.1.1  Penetratin or Homeobox protein; also called Antennapedia complex peptide (3-d structure known; PDB: 1OMQ; 16 aas). It is a cell penetrating peptide that can carry cargo of various types including drugs (Pescina et al. 2018). Statins boost the cellular uptake and endosomal escape of penetratin due to reduction of the membrane dipole potential (Batta et al. 2021).
Example: Penetratin of Drosophila pseudoobscura (Q86FU0) [Animals]
Substrates: drug
Protein: Q86FU0 - Antennapedia complex - Drosophila pseudoobscura pseudoobscura (Fruit fly) - Nucleus
PMIDs: 8099892
Pfam: PF00046

8.A.39.1.2  Homeobox protein Hox-B6b-like of 232 aa
Example: of Salmo salar
Protein: XP_014034525.1 - PREDICTED: homeobox protein Hox-B6b-like - Salmo salar

8.A.39.1.3  Homeobox protein BarH-like 1 of 185 aas.
Example: BarH-like protein of Mustela putorius furo (domestic ferret)
Protein: XP_012918761.1 - PREDICTED: homeobox protein BarH-like 1 - Mustela putorius furo